Caption: To confirm the activation of c-Kit signaling by KSHV, a series of kinase inhibitors were utilized. The diagram (A) depicts the c-Kit kinase-signaling pathway and where each inhibitor acts (modified from ()). A p-Erk 1/2 immunoblot was performed on KSHV-infected cells pre-incubated with the indicated kinase inhibitors prior to 10 minutes of SCF stimulation (B, top blot). The blot was stripped and reprobed with antibodies to Erk 1/2 to measure total protein levels (B, bottom blot). The concentration (μM) of inhibitor is indicated above the blots.
Paper: Characterization of c-Kit expression and activation in KSHV-infected endothelial cells. Janet L. Douglas, et al. Virology. ;390(2):174-185. PMC3489927, Figure 6
Pathway figure: Characterization of c-Kit expression and activation in KSHV-infected endothelial cells
